Type: protein
Organism: Homo sapiens

Curated causal relations that act on it:
Ub:E2 (complex: E2 conjugating enzyme, Ubiquitin) up-regulates the activity of [this protein] by ubiquitination.
  Evidence (PMID 34199813; Homo sapiens): The ubiquitination process is mediated sequentially by three classes of enzymes consisting of a Ub-activating enzyme E1, a Ub-conjugating enzyme E2, and a Ub ligase E3. Ub is first activated by E1 in an adenosine 5′-triphosphate (ATP)-dependent manner t

Regulated entity: RFPL1
Identifier: O75677
Protein name: Ret finger protein-like 1